Ortholog: diaminobutyrate-2-oxoglutarate transaminase
KEGG ortholog K00836
Symbol: ectB, dat
EC: 2.6.1.76

Reactions catalysed
- L-Glutamate + L-Aspartate 4-semialdehyde <=> 2-Oxoglutarate + L-2,4-Diaminobutanoate (R06977)

Pathways
- Glycine, serine and threonine metabolism (map00260)
- Biosynthesis of various siderophores (map00975)
- Metabolic pathways (map01100)
- Biosynthesis of secondary metabolites (map01110)
- Microbial metabolism in diverse environments (map01120)
- 2-Oxocarboxylic acid metabolism (map01210)
- Biosynthesis of amino acids (map01230)

Modules
- Ectoine biosynthesis, aspartate => ectoine (M00033)
- Schizokinen biosynthesis, glutamate => schizokinen (M01054)

Functional classification
- KEGG Orthology (KO) > Brite Hierarchies > Protein families: metabolism > Amino acid related enzymes
- Enzymes > 2. Transferases > 2.6  Transferring nitrogenous groups > 2.6.1  Transaminases > 2.6.1.76  diaminobutyrate---2-oxoglutarate transaminase
- Amino acid related enzymes > Aminotransferase (transaminase) > Class III

Genes in model organisms
- Pseudomonas aeruginosa PAO1: pvdH

Cross-references
- COG: COG0160 COG4992
- GO: 0045303

References
- Ikai H and Yamamoto S. Identification and analysis of a gene encoding L-2,4-diaminobutyrate:2-ketoglutarate 4-aminotransferase involved in the 1,3-diaminopropane production pathway in Acinetobacter baumannii. J Bacteriol 179:5118-25 (1997) PMID:9260954
